Drug: Oxelumab (USAN/INN)
KEGG drug D09943

Properties
* Formula: C6424H9920N1704O2014S42
* Exact mass: 144503.4475
* Mol weight: 144592.51
* Type: Peptide Monoclonal antibody
* Sequence: (Heavy chain) EVQLLESGGG LVQPGGSLRL SCAASGFTFN SYAMSWVRQA PGKGLEWVSI ISGSGGFTYY ADSVKGRFTI SRDNSRTTLY LQMNSLRAED TAVYYCAKDR LVAPGTFDYW GQGALVTVSS ASTKGPSVFP LAPSSKSTSG GTAALGCLVK DYFPEPVTVS WNSGALTSGV HTFPAVLQSS GLYSLSSVVT VPSSSLGTQT YICNVNHKPS NTKVDKKVEP KSCDKTHTCP PCPAPELLGG PSVFLFPPKP KDTLMISRTP EVTCVVVDVS HEDPEVKFNW YVDGVEVHNA KTKPREEQYN STYRVVSVLT VLHQDWLNGK EYKCKVSNKA LPAPIEKTIS KAKGQPREPQ VYTLPPSRDE LTKNQVSLTC LVKGFYPSDI AVEWESNGQP ENNYKTTPPV LDSDGSFFLY SKLTVDKSRW QQGNVFSCSV MHEALHNHYT QKSLSLSPG (Light chain) DIQMTQSPSS LSASVGDRVT ITCRASQGIS SWLAWYQQKP EKAPKSLIYA ASSLQSGVPS RFSGSGSGTD FTLTISSLQP EDFATYYCQQ YNSYPYTFGQ GTKLEIKRTV AAPSVFIFPP SDEQLKSGTA SVVCLLNNFY PREAKVQWKV DNALQSGNSQ ESVTEQDSKD STYSLSSTLT LSKADYEKHK VYACEVTHQG LSSPVTKSFN RGEC (Disulfide bridge: H22-H96, H147-H203, H264-H324, H370-H428, H229-H'229, H232-H'232, L23-L88, L134-L194, H223-L214)

Efficacy
* Antiasthmatic

Targets
* TNFSF4 (CD252, OX40L)

Pathways of the targets
* Cytokine-cytokine receptor interaction (hsa04060)

Classification
* Target-based classification of drugs > Signaling molecules and receptors > Cytokines > Tumor necrosis factors > TNFSF4 (CD252, OX40L)

Cross-references
* CAS: 1186098-83-8
* PubChem: 124490625
